LNT229
Organism: Homo sapiens
Source: CSPA celltype, cell type

Members (170):
ABCA1, ACVR1, ADAM10, ADAMTS15, ADCY9, ADGRE2, ADGRE5, ALCAM, ANO6, ANTXR1, APMAP, ATP1B1, ATP1B3, AXL, BCAM, BSG, BST2, C1orf159, CADM1, CADM4, CD109, CD22, CD274, CD276, CD33, CD44, CD47, CD55, CD58, CD59, CD70, CD96, CDH13, CDH19, CDH2, CEMIP2, CLDND1, CLMP, CNNM4, CPM, CSPG4, CXCL16, DAG1, DCBLD1, DDR2, DMTF1, DSG2, ECE1, EGFR, EMB
EMILIN1, ENPP1, EPHA2, EPHB2, ERBB2, ERBB3, F2R, F3, FAM234A, FAP, FGFRL1, FN1, GABRA2, GAPDHS, GPC1, GPR155, HEG1, HLA-DPA1, HLA-DRA, HP, HSPG2, HYAL2, ICAM1, ICAM5, ICOSLG, IGF1R, IGSF3, IGSF8, IL6ST, INSR, ITGA1, ITGA2, ITGA3, ITGA5, ITGA6, ITGAV, ITGB1, ITGB3, ITGB8, JAG1, KIRREL1, L1CAM, LAMA4, LAMB1, LAMC1, LGALS3BP, LNPEP, LRRC15, LTBR, LYPD3
M6PR, MCAM, MFGE8, MILR1, MPZL1, MRC2, NCAM1, NCAM2, NCR3LG1, NECTIN1, NFASC, NID2, NPTN, NRP1, NRP2, NT5E, ORM1, OSMR, PACC1, PCDHGC3, PLAT, PLAUR, PLOD3, PLPP2, PLXNA1, PLXNB2, PRNP, PROCR, PTCH1, PTGFRN, PTK7, PTPRF, PTPRJ, PTPRS, S1PR2, SCARB1, SCARB2, SERPINE2, SGCB, SIRPA, SLC1A4, SLC1A5, SLC26A2, SLC29A1, SLC2A1, SLC39A14, SLC39A6, SLC3A2, SLC43A3, SLC44A2
SLC4A7, SLC5A3, SLC6A8, SLC6A9, SLC7A1, SSR2, SUSD5, SV2A, SYPL1, TENM3, TFPI, THBS1, TIMP1, TM9SF3, TMEM132A, TNC, TPBG, TSPAN13, ULBP2, WNT5A